Organism: Homo sapiens
EC: 2.4.1.170, 2.4.1.185
Specific function: UDP-glucuronosyltransferases catalyze phase II biotransformation reactions in which lipophilic substrates are conjugated with glucuronic acid to increase water solubility and enhance excretion. They are of major importance in the conjugation and subsequent elimination of potentially toxic xenobiotics and endogenous compounds (By similarity).

Reactions
Uridine diphosphate glucuronic acid + acceptor = Uridine 5'-diphosphate + acceptor beta-D-glucuronoside (experimental data)

Associated metabolites
Uridine diphosphate glucuronic acid; Uridine 5'-diphosphate

Gene Ontology
Cellular component: integral to membrane
Molecular function: glucuronosyltransferase activity

Protein: UDP-glucuronosyltransferase 3A2 (gene UGT3A2, UniProt Q3SY77, HMDBP11997, locus 5p13.2); also called UDPGT 3A2